(+)-Sophorol (cpd14944) in ModelSEED biochemistry

formula C16H12O6, charge 0, mass 300.0; SMILES O=C1c2ccc(O)cc2OC[C@@H]1c1cc2c(cc1O)OCO2; InChIKey FAPWSAQOVOBPCP-LLVKDONJSA-N

KEGG C16227

Formed in:
- NADPH + H+ + DMI => NADP + (+)-Sophorol (rxn07561, EC 1.3.1.45)
- NADPH + 2 H+ + 2',7-Dihydroxy-4',5'-methylenedioxyisoflavone <=> NADP + (+)-Sophorol (rxn39855)
Consumed in:
- NADPH + H+ + (+)-Sophorol => H2O + NADP + (+)-Maackiain (rxn07562, EC 1.1.1.246)